Organism: Homo sapiens

Regulation collected from pathway and interaction resources:
- Signalling regulators without a cited paper, each activates [this complex]: CALR+PDIA3 [KEGG-MEDICUS]

Intercellular roles and location: ecm, extracellular, ligand, receptor, secreted

Target: B2M+HLA-G
Identifier: complex of P17693_P61769